MYL12B
Organism: Homo sapiens
Identifier: O14950
Protein name: Myosin regulatory light chain 12B

Regulation collected from pathway and interaction resources:
1. MYLK (Myosin light chain kinase, smooth muscle) activates MYL12B [Cui2007, HPRD, PhosphoSite, REACH, RLIMS-P, Sparser, Wang, dbPTM, iPTMnet; PMID 11278951, 11384979, 12185584, 12429016, 14592950, 15567063, 15710622, 17408635, 18984162, 26334100, 16460276, 22120626, 27643564, 27735862, 33234690, 11942626, 15946647]
2. DAPK3 (Death-associated protein kinase 3) activates MYL12B [HPRD, PhosphoSite, RLIMS-P, SIGNOR, Sparser, dbPTM, iPTMnet; PMID 1178183, 12429016, 15096528, 24983477, 11942626, 15946647]
3. MYLK3 (Myosin light chain kinase 3) activates MYL12B [Wang, dbPTM; PMID 11942626, 12429016, 15946647]
4. PNKD (Probable thioesterase PNKD) acts on MYL12B [HPRD, REACH; PMID 15188056, 29103325]
5. CSNK2A1 (Casein kinase II subunit alpha) acts on MYL12B [PhosphoSite, iPTMnet; PMID 6593002]
6. DAPK1 (Death-associated protein kinase 1) acts on MYL12B [HPRD, PhosphoSite, iPTMnet, phosphoELM; PMID 14600263]
7. ILK (Scaffold protein ILK) activates MYL12B [HPRD, PhosphoSite, SIGNOR, iPTMnet; PMID 11278951]
8. MAP3K12 (Mitogen-activated protein kinase kinase kinase 12) activates MYL12B [HPRD, PhosphoSite, SIGNOR, iPTMnet; PMID 11781833]
9. ROCK1 (Rho-associated protein kinase 1) activates MYL12B [Cui2007, HPRD, KEGG, KEGG-MEDICUS, PhosphoSite, SIGNOR, Wang, iPTMnet; PMID 12185584]
10. ROCK2 (Rho-associated protein kinase 2) activates MYL12B [Cui2007, KEGG-MEDICUS, SIGNOR, Wang; PMID 25412762]
11. Signalling regulators without a cited paper, each acts on MYL12B: AURKB [HPRD, PhosphoSite, iPTMnet]; PRKCA [iPTMnet]
12. Signalling regulators without a cited paper, each activates (majority of sources) or inhibits MYL12B: CD163 [KEGG]
13. Signalling regulators without a cited paper, each activates MYL12B: MYL2, MYL9, MYLK4 [KEGG]; MYLK2 [Wang]; PAK1 [Cui2007, Reactome, Wang]; PPP1R12B [Cui2007, Wang]
14. Signalling regulators without a cited paper, each inhibits MYL12B: PPP1CA, PPP1CB, PPP1CC [Wang]
15. Signalling regulators without a cited paper, each inhibits (majority of sources) or activates MYL12B: PPP1R12A [KEGG, Wang]
16. AR (Androgen receptor) regulates transcription of MYL12B [HTRIdb; PMID 20610535]
17. FOXP3 (Forkhead box protein P3) regulates transcription of MYL12B [HTRIdb; PMID 20554955]
18. Phosphorylation at Thr19 by DAPK3 [HPRD, PhosphoSite, REACH, RLIMS-P, SIGNOR, Sparser, dbPTM; PMID 1178183, 12429016, 15096528, 24983477, 26334100, 27643564, 33234690, 11942626, 15946647]; MYLK3 [HPRD, PhosphoSite, REACH, RLIMS-P, SIGNOR, Sparser, dbPTM; PMID 1178183, 12429016, 15096528, 24983477, 26334100, 27643564, 33234690, 11942626, 15946647]; MYLK [HPRD, PhosphoSite, REACH, RLIMS-P, SIGNOR, Sparser, dbPTM; PMID 1178183, 12429016, 15096528, 24983477, 26334100, 27643564, 33234690, 11942626, 15946647]; ROCK1 [HPRD, PhosphoSite, SIGNOR; PMID 12185584]; MAP3K12 [HPRD, PhosphoSite, SIGNOR; PMID 11781833]; ILK [HPRD, PhosphoSite, SIGNOR; PMID 11278951]; DAPK1 [KEA; PMID 14600263]
19. Phosphorylation at Ser20 by DAPK3 [HPRD, PhosphoSite, REACH, RLIMS-P, SIGNOR, Sparser, dbPTM; PMID 1178183, 15096528, 16460276, 22120626, 24983477, 26334100, 27643564, 27735862, 33234690, 11942626, 12429016, 15946647]; MYLK3 [HPRD, PhosphoSite, REACH, RLIMS-P, SIGNOR, Sparser, dbPTM; PMID 1178183, 15096528, 16460276, 22120626, 24983477, 26334100, 27643564, 27735862, 33234690, 11942626, 12429016, 15946647]; MYLK [HPRD, PhosphoSite, REACH, RLIMS-P, SIGNOR, Sparser, dbPTM; PMID 1178183, 15096528, 16460276, 22120626, 24983477, 26334100, 27643564, 27735862, 33234690, 11942626, 12429016, 15946647]; ROCK1 [HPRD, PhosphoSite, SIGNOR; PMID 12185584]; ILK [HPRD, PhosphoSite, SIGNOR; PMID 11278951]; MAP3K12 [HPRD, PhosphoSite]; DAPK1 [HPRD, PhosphoSite]; AURKB [HPRD, PhosphoSite]
20. Phosphorylation at Thr135 by CSNK2A1 [PhosphoSite]
21. Binding partners, no direction known: MYH9 [HINT, KEGG, Wang; PMID 33961781, 35271311]; MYLIP [BioGRID, HPRD, Lit-BM-17; PMID 10593918]

Intercellular roles and location: intracellular
NetPath pathways: Epidermal growth factor receptor (EGFR); Thyroid-stimulating hormone (TSH)